Caption: The Folate Biosynthetic Pathway. The primary folate biosynthetic pathway is shown in yellow, reflecting the conversion of folic acid to the key 1-carbon donor, 5,10-methylene tetrahydrofolate. De novo synthesis of dihydrofolate in bacteria is shown in green; critical reactions using the folate cofactors are shown in blue.
Paper: Antifolate Agents: A Patent Review (2006–2010). Dennis L. Wright, et al. Expert Opin Ther Pat. ;21(9):1293-1308. PMC3156879, F1
Pathway figure: The Folate Biosynthetic Pathway
